Fosl2 mouse PMID:28818870
Organism: Mus musculus
Type: Gene Ontology causal activity model

Activities:
1. activity of Fosl2 [PMID 28818870]
   is causally upstream of or within lung alveolus development [PMID 28818870]

2. activity of Fosl2 [PMID 28818870]
   is causally upstream of or within gene expression [PMID 28818870]

3. activity of Fosl2 [PMID 28818870]
   is causally upstream of or within alveolar secondary septum development [PMID 28818870]

4. activity of Fosl2 [PMID 28818870]
   is causally upstream of or within myofibroblast differentiation [PMID 28818870]

Gene products: Fosl2